Pathway: pentose phosphate pathway
Organism: Thermotoga petrophila (strain ATCC BAA-488 / DSM 13995 / JCM 10881 / RKU-1)

Class: Carbohydrate degradation

Sub-pathway: D-glyceraldehyde 3-phosphate and beta-D-fructose 6-phosphate from D-ribose 5-phosphate and D-xylulose 5-phosphate (non-oxidative stage)
Step 2 of 3: Transaldolase, gene tal (Tpet_0617), UniProt A5IKB4, EC 2.2.1.2
  D-sedoheptulose 7-phosphate + D-glyceraldehyde 3-phosphate = D-erythrose 4-phosphate + beta-D-fructose 6-phosphate [RHEA:17053]
  Location: Cytoplasm
  Evidence for the pathway: by sequence model
